Organism: Homo sapiens
Source: CPAD, cancer

Members (13):
BHLHE41, EFEMP2, FOXA1, GPER1, HMGA1, IL6, MUC20, NES, PAK4, PPARGC1A, SLC12A4, WNT10A, WNT10B

Category: Endometrial cancer